References for The Trans-Outer Membrane Electron Transfer Porin/Cytochrome Complex (ET-PCC) Family (TC 5.B.8)

Leang, C. and D.R. Lovley. (2005). Regulation of two highly similar genes, omcB and omcC, in a 10 kb chromosomal duplication in Geobacter sulfurreducens. Microbiology 151: 1761-1767.
Liu, Y., J.K. Fredrickson, J.M. Zachara, and L. Shi. (2015). Direct involvement of ombB, omaB, and omcB genes in extracellular reduction of Fe(III) by Geobacter sulfurreducens PCA. Front Microbiol 6: 1075.
Liu, Y., Z. Wang, J. Liu, C. Levar, M.J. Edwards, J.T. Babauta, D.W. Kennedy, Z. Shi, H. Beyenal, D.R. Bond, T.A. Clarke, J.N. Butt, D.J. Richardson, K.M. Rosso, J.M. Zachara, J.K. Fredrickson, and L. Shi. (2014). A trans-outer membrane porin-cytochrome protein complex for extracellular electron transfer by Geobacter sulfurreducens PCA. Environ Microbiol Rep 6: 776-785.